Candidate Homo sapiens genes, from OCR of the figure and alias matching: CYP2C8, CYP2C9, CYP4F2, CYP4F8

Caption: Arachidonic acid can enter either of two CYP450 monooxygenase arms. The CYP450 epoxygenase arm generates EETs, while the CYP450 ω-hydroxylation arm generates 20-HETE. Abbreviations are as followed: arachidonic acid (AA), epoxyeicosatrienoic acids (EETs), and hydroxyeicosatetraenoic acid (HETE).
Paper: Genetic variation in the eicosanoid pathway is associated with non-small-cell lung cancer (NSCLC) survival. Lindsay N. Sausville, et al. PLoS One. 2017;12(7):e0180471. PMC5509150, F4
Pathway figure: Genetic variation in the eicosanoid pathway is associated with non-small-cell lung cancer (NSCLC) survival
